Source: MetaCyc pathway diagram

Processes:
1. D-ribose 5-phosphate + ATP <=> H+ + AMP + PRPP
   catalysed by: ribose-phosphate pyrophosphokinase 3; PrsA; PPRibP; Prs (needs or is activated by Mg2+, phosphate) (inhibited by Ca2+, AMP, MgADP)

This is the pathway PRPP biosynthesis

Identifier: PWY0-662
